A mathematical model

Component m
  values: m = 0 micromolar, kM_plus = 500 fourth order rate constant, kM_minus = 100 first order rate constant, CaMtotal = 25 micromolar
  d(m)/dtime = kM_plus * (CaMtotal - m) * x^3 - kM_minus * m
  dmdt = kM_plus * (CaMtotal - m) * x^3 - kM_minus * m
Component z
  values: z = 1e-08 micromolar, kN_plus = 5 second order rate constant, kN_minus = 5 first order rate constant, CaNtotal = 25 micromolar
  d(z)/dtime = kN_plus * (CaNtotal - z) * m - kN_minus * z
  dzdt = kN_plus * (CaNtotal - z) * m - kN_minus * z
Component h
  values: h = 0, d = 0.4 first order rate constant, f = 0.1 first order rate constant
  d(h)/dtime = d * phi * 1 / z * (1 - h) - f * (1 - phi * 1 / z) * h
Component phi
  phi = 1 / (1 + L0 * ((lamda * y)^(N + 1) - 1) / ((lamda * y - 1) * (y - 1) / (y^(N + 1) - 1)))
Component psi
  psi = (1 + L0) / ((y^(N + 1) - 1) / (y - 1) + L0 * ((lamda * y)^(N + 1) - 1) / (lamda * y - 1))
Component x
  values: x = 0 micromolar, Vx = 1000 flux, Kx = 500 micromolar, V1 = 30000 flux, K1 = 4.3 micromolar, V2 = 100 flux, K2 = 0.1 micromolar, V3 = 10000 flux, K3 = 100 micromolar, kc = 10, alpha = 0.006 first order rate constant, Caex = 1 micromolar
  d(x)/dtime = Vx * Caex / (Kx + Caex) - (h * psi * 1 / z * V1 * x / (K1 + x) + h * psi * 1 / z * V2 * x / (K2 + x) + 1 / (1 + kc * z) * V3 * x / (K3 + x) + alpha * x)
  dxdt = Vx * Caex / (Kx + Caex) - (h * psi * 1 / z * V1 * x / (K1 + x) + h * psi * 1 / z * V2 * x / (K2 + x) + 1 / (1 + kc * z) * V3 * x / (K3 + x) + alpha * x)
Component model_parameters
  values: N = 13, lamda = 5
  L0 = 10^(-N / 2)
  y = 1 / z

This is Mathematical modelling of calcium homeostasis in yeast cells (CellML model, repository biosimulations/biosimulations-physiome).

Publication: PMID 16445978

This model runs in OpenCell and COR. This version is able to reproduce figures from the original publication, although some tweeking of variables is required to produce the full range of figures. The model is currently parameterised to reproduce Fig 2a. The units have been checked and they are consistent.
ABSTRACT: In this study, based on currently available experimental observations on protein level, we constructed a mathematical model to describe calcium homeostasis in normally growing yeast cells (Saccharomyces cerevisiae). Simulation results show that tightly controlled low cytosolic calcium ion level can be a natural result under the general mechanism of gene expression feedback control. The calmodulin (a sensor protein) behavior in our model cell agrees well with relevant observations in real cells. Moreover, our model can qualitatively reproduce the experimentally observed response curve of real yeast cell responding to step-like disturbance in extracellular calcium ion concentration. Further investigations show that the feedback control mechanism in our model is as robust as it is in real cells.
The original paper reference is cited below:
Mathematical modeling of calcium homeostasis in yeast cells, Jiangjun Cui and Jaap A. Kaandorp, 2006, Cell Calcium, 39, 337-348. PubMed ID: 16445978